A compound

Properties
- Formula: C5H7N3O5
- Exact mass: 189.0386
- Mol weight: 189.13

This compound is Quisqualic acid.
KEGG compound C08296

Cross-references
- CAS: 52809-07-1
- PubChem: 10494
- KNApSAcK: C00001391
- PDB-CCD: QUS[PDBj]
- NIKKAJI: J9.726H
